GntR1 regulon
Lactobacillus brevis ATCC 367, RegPrecise 3

Biological process: Gluconate utilization
Effector: Gluconate
Regulator family: RpiR
Regulator locus tag: LVIS_1584
Regulog: GntR1 - Lactobacillaceae
Regulator type: Transcription factor
Size: 5 genes in 4 operons
Method: comparative genomics reconstruction; positions are relative to the first gene's start codon

Regulated operons:
Operon gntR1
  Sites: TATGTAAAAAAGTTTCACT at -95 (score 5.2); GTTGTAAAATGTTTACAAA at -63 (score 5.2)
  gntR1 (LVIS_1584): Gluconate utilization transcriptional regulator GntR1, RpiR family
Operon gntK-gntP
  Sites: TTTGTAAACATTTTACAAC at -175 (score 5.2); AGTGAAACTTTTTTACATA at -143 (score 5.2)
  gntK (LVIS_1585): Gluconokinase (EC 2.7.1.12)
  gntP (LVIS_1586): H+/gluconate symporter related permease
Operon gntZ
  Sites: TTTGTAATTTTTTTACGGT at -106 (score 4.8); TATGTAAATTTTTTTCATA at -75 (score 6.3)
  gntZ (LVIS_0144): 6-phosphogluconate dehydrogenase, decarboxylating (EC 1.1.1.44)
Operon gntP
  Sites: TTTGAAAATAACATTCAAT at -131 (score 4.6); CTTGAAAATATTTTTCATA at -99 (score 5.7)
  gntP (LVIS_1576): H+/gluconate symporter related permease
